MNXR163842: reaction in the MetaNetX namespace

Reaction: diphosphate (MNXM11) + N(6)-[(R)-dihydrolipoyl]-5'-AMP (MNXM814747) = (R)-dihydrolipoate (MNXM1370825) + H(+) (MNXM1) + ATP (MNXM3)
Mass and charge balanced.
Compounds:
- diphosphate (MNXM11; chebi:33019), HO7P2, charge -3, SMILES [H]OP(=O)([O-])OP(=O)([O-])[O-]
- N(6)-[(R)-dihydrolipoyl]-5'-AMP (MNXM814747; chebi:192510), C18H27N5O8PS2, charge -1, SMILES NC1=NC=NC2=C1N=CN2[C@@H]1O[C@H](COP(=O)([O-])OC(=O)CCCC[C@@H](S)CCS)[C@@H](O)[C@H]1O
- (R)-dihydrolipoate (MNXM1370825; chebi:83093), C8H15O2S2, charge -1, SMILES O=C([O-])CCCC[C@@H](S)CCS
- H(+) (MNXM1; mnx:PROTON), H, charge 1, SMILES [H+]
- ATP (MNXM3; chebi:30616), C10H12N5O13P3, charge -4, SMILES NC1=NC=NC2=C1N=CN2[C@@H]1O[C@H](COP(=O)([O-])OP(=O)([O-])OP(=O)([O-])[O-])[C@@H](O)[C@H]1O

The same reaction in each source database:
- KEGG R12434: ATP + Dihydrolipoate <=> Dihydrolipoyl-AMP + Diphosphate
- Rhea 72715: (R)-dihydrolipoate + ATP + H(+) = N(6)-[(R)-dihydrolipoyl]-5'-AMP + diphosphate
